# MAGEC2-TRIM28 complex

Organism: Homo sapiens
Source: CORUM
Cell line: HEK293 cells
Purification: coimmunoprecipitation; tandem affinity purification
Reference: PMID 20864041

The MAGEC2-TRIM28 complex was shown to target p53 for degradation in a proteasome-dependent manner.

Subunits (2):
- MAGEC2 (MAGE family member C2): Melanoma-associated antigen C2
- TRIM28 (tripartite motif containing 28): Transcription intermediary factor 1-beta

Functions: ubiquitin ligase complex; nucleus; ubiquitin-dependent protein catabolic process
Disease: MAGEC2 is highly expressed in hepatocellular carcinoma; breast, lung cancer; melanoma; gastrointestinal stromal tumors (PMID: 30185218).
